Type: synthetic organic

Targets:
- lysophospholipase 1 [LYPLA1] (inhibitor, inhibition, non-selective; pIC50 7.8; human; PMID 25558349)
- lysophospholipase 2 [LYPLA2] (inhibitor, inhibition, non-selective; pIC50 7.5; human; PMID 25558349)

Ligand: ML211